MNXR159643: Galactolipid acylhydrolase (MGDG)(16:1(9Z)/16:3(6Z,9Z,12Z))

Reaction: (6Z,9Z,12Z)-hexadecatrienoate (C16:3) + Galactosylglycerol + (9Z)-hexadecenoate = 1,2-Diacyl-3-O-galactosyl-sn-glycerol(16:1(9Z)/16:3(6Z,9Z,12Z)) + 2 H2O
Not balanced or not checked.

The same reaction in each source database:
- BiGG MGDGH_HDE_HDTE_h (Galactolipid acylhydrolase (MGDG)(16:1(9Z)/16:3(6Z,9Z,12Z))): Galactosylglycerol C9H18O8 + 2 H+ + Hexadecenoate (n-C16:1) + (6Z,9Z,12Z)-hexadecatrienoate (C16:3) = 2 H2O H2O + 1,2-Diacyl-3-O-galactosyl-sn-glycerol(16:1(9Z)/16:3(6Z,9Z,12Z))
